# HSP90B1-PCSK9 complex

Organism: Homo sapiens
Source: CORUM
Cell line: HepG2 cells; Huh-7 cells
Purification: anti tag coimmunoprecipitation
Reference: PMID 26628375

Hepatic GRP94 controls circulating LDLc by maintaining LDLR protein levels. PCSK9-GRP94 complex formation has a direct inhibitory effect on the binding of PCSK9 to LDLR and its subsequent degradation (PMID: 26628375).

Subunits (2):
- HSP90B1 (heat shock protein 90 beta family member 1): Endoplasmin
- PCSK9 (proprotein convertase subtilisin/kexin type 9): Proprotein convertase subtilisin/kexin type 9

Synonyms: GRP94-PCSK9 complex
Functions: endoplasmic reticulum; regulation of low-density lipoprotein particle clearance; cholesterol homeostasis; regulation of protein-containing complex assembly
